iRM23NL: Genome-scale metabolic model of Rothia mucilaginosa DSM20746 (BioModels MODEL2310240001): One carbon pool by folate
Organism: Rothia mucilaginosa ATCC 25296
12 reactions and 8 genes.

reaction | equation | compartment | EC | gene rule | PMID
Aminomethyltransferase | 5-Formyltetrahydrofolate + H+ => H2O + 5,10-Methenyltetrahydrofolate | cytosol | 2.1.2.10 | ROTMU0001_RS04945 | -
Methenyltetrahydrofolate cyclohydrolase | H2O + 5,10-Methenyltetrahydrofolate <=> 10-Formyltetrahydrofolate + H+ | cytosol | 1.5.1.15, 3.5.4.9 | ROTMU0001_RS06470 | -
Phosphoribosylaminoimidazolecarboxamide formyltransferase | 10-Formyltetrahydrofolate + 5-Amino-1-(5-Phospho-D-ribosyl)imidazole-4-carboxamide => 5-Formamido-1-(5-phospho-D-ribosyl)imidazole-4-carboxamide + 5,6,7,8-Tetrahydrofolate | cytosol | 2.1.2.3 | purH | -
Formate-tetrahydrofolate ligase | ATP + Formate + 5,6,7,8-Tetrahydrofolate => 10-Formyltetrahydrofolate + ADP + Phosphate | cytosol | 6.3.4.3 | ROTMU0001_RS06470 | -
Phosphoribosylglycinamide formyltransferase | 10-Formyltetrahydrofolate + N1-(5-Phospho-D-ribosyl)glycinamide => N2-Formyl-N1-(5-phospho-D-ribosyl)glycinamide + H+ + 5,6,7,8-Tetrahydrofolate | cytosol | 2.1.2.2 | WP_005508977.1 | -
Glycine cleavage complex | S Aminomethyldihydrolipoylprotein CH6NS2X + 5,6,7,8-Tetrahydrofolate => Dihydrolipolprotein H2S2X + 5,10-Methylenetetrahydrofolate + Ammonium | cytosol | 2.1.2.10 | gcvT | -
Methylenetetrahydrofolate dehydrogenase (NADP) | 5,10-Methylenetetrahydrofolate + NADP+ <=> 5,10-Methenyltetrahydrofolate + NADPH | cytosol | 1.5.1.5 | ROTMU0001_RS06470 | -
Thymidylate synthase | DUMP + 5,10-Methylenetetrahydrofolate => 7,8-Dihydrofolate + DTMP | cytosol | 2.1.1.45 | ROTMU0001_RS04345 | -
Dihydrofolate reductase | 7,8-Dihydrofolate + H+ + NADPH => NADP+ + 5,6,7,8-Tetrahydrofolate | cytosol | 1.5.1.3 | ROTMU0001_RS04340 | -
Glycine hydroxymethyltransferase, reversible | L-Serine + 5,6,7,8-Tetrahydrofolate <=> Glycine + H2O + 5,10-Methylenetetrahydrofolate | cytosol | 2.1.2.1 | glyA | -
5,6,7,8-Tetrahydrofolate:NADP+ oxidoreductase | Folate + 2 H+ + 2 NADPH => 2 NADP+ + 5,6,7,8-Tetrahydrofolate | cytosol | 1.5.1.3 | ROTMU0001_RS04340 | -
Methionine synthase | 5-Methyltetrahydrofolate + L-Homocysteine => H+ + L-Methionine + 5,6,7,8-Tetrahydrofolate | cytosol | 2.1.1.13 | - | -

Genes: purH, ROTMU0001_RS04340, ROTMU0001_RS04945, ROTMU0001_RS06470, WP_005508977.1, gcvT, ROTMU0001_RS04345, glyA